GINsim logical model, repository sysbio-curie/colosys_model: Charite


Species
- Proliferation: levels 0-1
- Senescence: levels 0-1
- Apoptosis: levels 0-1
- Mitotic_Catastrophe: levels 0-1
- Survival: levels 0-1
- FGFR: levels 0-1; fixed
- EGF: levels 0-1; fixed
- TGFb: levels 0-1; fixed
- DSB_SSB: levels 0-1; fixed
- RAS: levels 0-2. K-RAS mutations, which are found in approximately 40% of colorectal cancers and 20% of lung adenocarcinomas (Karnoub and Weinberg, 2008; Pylayeva-Gupta et al., 2011).  Di Micco and collaborators have shown that oncogenic RAS induces replication stress by increasing origin firing and generating asymmetric replication forks (Di Micco et al., 2006).
- BRAF: levels 0-2
- MEK: levels 0-1
- ERK_1_2: levels 0-1
- p38: levels 0-1
- CHEK1: levels 0-1. MYC ==> CHEK1  Hoglund A, Nilsson LM, Muralidharan SV, Hasvold LA, Merta P, Rudelius M, et al. Therapeutic implications for the induced levels of Chk1 in Mycexpressing cancer cells. Clin Cancer Res. 2011;17:7067–79 Carrassa L, Broggini M, Vikhanskaya F, Damia G. Characterization of the 5’flanking region of the human Chk1 gene: identification of E2F1 functional sites. Cell Cycle. 2003;2:604–9
- MK2: levels 0-1
- CDC25B_C: levels 0-1
- CDC25A: levels 0-1. CDK2 - CDC25A 17110335: We show here that dna-responsive checkpoints activate pp2a/b56delta phosphatase complexes to dephosphorylate cdc25 at a site distinct from ser287 (t138), the phosphorylation of which is required for 14-3-3 release. [SIGNOR]
- CDK1: levels 0-1
- CDK2: levels 0-1
- EGFR: levels 0-1
- JNK: levels 0-1
- ATR: levels 0-1
- ATM: levels 0-1
- CHEK2: levels 0-1
- MTORC1: levels 0-1
- EIF4EBP1: levels 0-1
- TP53: levels 0-1
- p21: levels 0-1
- CDK4_6: levels 0-1
- S6: levels 0-1
- AKT: levels 0-1
- PI3K: levels 0-1
- MTORC2: levels 0-1
- cPARP: levels 0-1
- CC3: levels 0-1
- HSP27: levels 0-1
- Wee1: levels 0-1
- PKMYT1: levels 0-1
- NFkB: levels 0-1
- PLK1: levels 0-1
- CLPSN: levels 0-1
- CASP3: levels 0-1. TP53--| BIRC5--| CASP3
- CHUK: levels 0-1
- TAK1: levels 0-1
- MYC: levels 0-2. Oncogenic Myc induces replication stress as well It generates DNA damage and genomic instability during carcinogenesis with genomic instability often associated to oxidative stress  SIMULATION  Whenever we simulate oncogenic MYC or RAS, we will activate DNA damage
- RS: levels 0-1. RS == Replication Stress DNA replication stress, also known as DNA replicative stress, is characterized by the slowing or stalling of replication fork progression during DNA synthesis, which may lead to replication fork collapse and DNA damage.
- CDC6: levels 0-1. https://www.scielo.br/scielo.php?script=sci_arttext&pid=S1415-47572020000200301      CDC6 is activated by oncogenic RAS   It is possible that the increased origin firing reflects on DNA rereplication induced by the licensing factor CDC6, as it has been shown that RAS overexpression upregulates the levels of CDC6. It has also been demonstrated that oncogenic RAS interferes with cellular dNTP levels by downregulating the ribonucleotide reductase subunit M2 (RRM2), causing dNTP pool depletion and premature termination of replication forks (Aird et al., 2013).

Logical rules
- Proliferation: level 1 if CDK1 or CDK2; otherwise 0
   inputs: CDK1 (activates), CDK2 (activates)
- Senescence: level 1 if p21; otherwise 0
   inputs: p21 (activates)
- Apoptosis: level 1 if CASP3 or RS; otherwise 0
   inputs: RS (activates), CASP3 (activates)
- Mitotic_Catastrophe: level 1 if (ATM or ATR or CASP3) and (CDK1 or CDK2); otherwise 0
   inputs: ATM (activates), CDK1 (activates), ATR (activates), CASP3 (activates), CDK2 (activates)
- Survival: level 1 if NFkB; otherwise 0
   inputs: NFkB (activates)
- RAS: level 1 if FGFR or EGFR; otherwise 0
   inputs: FGFR (activates), EGFR (activates)
- BRAF: level 1 if RAS and not ERK_1_2; otherwise 0
   inputs: ERK_1_2 (inhibits), RAS (activates)
- MEK: level 1 if BRAF; otherwise 0
   inputs: BRAF (activates)
- ERK_1_2: level 1 if MEK and not p38; otherwise 0
   inputs: MEK (activates), p38 (inhibits)
- p38: level 1 if (ATR or TAK1) and not TP53; otherwise 0
   inputs: TAK1 (activates), ATR (activates), TP53 (inhibits)
- CHEK1: level 1 if p38 or ATR or CLPSN; otherwise 0
   inputs: MYC (activates), p38 (activates), ATR (activates), CLPSN (activates)
- MK2: level 1 if p38; otherwise 0
   inputs: p38 (activates)
- CDC25B_C: level 1 if not MK2 and not CHEK1 and not p38 and (CDK1 or PLK1); otherwise 0
   inputs: CHEK1 (inhibits), CDK1 (activates), PLK1 (activates), p38 (inhibits), MK2 (inhibits)
- CDC25A: level 1 if (CDK1 or MYC) and not CHEK1 and not CHEK2 and not MK2; otherwise 0
   inputs: CHEK1 (inhibits), CDK1 (activates), MYC (activates), CHEK2 (inhibits), MK2 (inhibits)
- CDK1: level 1 if (CDC25B_C or CDC25A) and not Wee1 and not PKMYT1; otherwise 0
   inputs: CDC25B_C (activates), Wee1 (inhibits), PKMYT1 (inhibits), CDC25A (activates)
- CDK2: level 1 if (CDC25A or CDK4_6 or MYC) and not TGFb; otherwise 0
   inputs: MYC (activates), CDK4_6 (activates), CDC25A (activates), TGFb (inhibits)
- EGFR: level 1 if EGF and not ERK_1_2; otherwise 0
   inputs: EGF (activates), ERK_1_2 (inhibits)
- JNK: level 1 if (ERK_1_2 or TAK1) and not p38; otherwise 0
   inputs: TAK1 (activates), p38 (inhibits), ERK_1_2 (activates)
- ATR: level 1 if DSB_SSB; otherwise 0
   inputs: DSB_SSB (activates)
- ATM: level 1 if DSB_SSB; otherwise 0
   inputs: DSB_SSB (activates)
- CHEK2: level 1 if ATM; otherwise 0
   inputs: ATM (activates), PLK1 (activates)
- MTORC1: level 1 if AKT; otherwise 0
   inputs: AKT (activates)
- EIF4EBP1: level 1 if not MTORC1; otherwise 0
   inputs: MTORC1 (inhibits)
- TP53: level 1 if (CHEK2 or CHEK1 or ATM or ATR) and not AKT; otherwise 0
   inputs: ATM (activates), CHEK1 (activates), ATR (activates), CHEK2 (activates), AKT (inhibits)
- p21: level 1 if TP53 and not AKT and not ERK_1_2; otherwise 0
   inputs: ERK_1_2 (inhibits), AKT (inhibits), TP53 (activates)
- CDK4_6: level 1 if not p21 and (ERK_1_2 or p38 or NFkB or MYC) and not CHUK; otherwise 0
   inputs: MYC (activates), p21 (inhibits), p38 (activates), CHUK (inhibits), NFkB (activates), ERK_1_2 (activates)
- S6: level 1 if MTORC1; otherwise 0
   inputs: MTORC1 (activates)
- AKT: level 1 if (PI3K or MTORC2) and not CASP3 and not TP53; otherwise 0
   inputs: MTORC2 (activates), PI3K (activates), CASP3 (inhibits), TP53 (inhibits)
- PI3K: level 1 if (RAS or TGFb) and not TP53; otherwise 0
   inputs: RAS (activates), TP53 (inhibits), TGFb (activates)
- MTORC2: level 1 if PI3K; otherwise 0
   inputs: PI3K (activates)
- cPARP: level 1 if Apoptosis; otherwise 0
   inputs: Apoptosis (activates)
- CC3: level 1 if Apoptosis; otherwise 0
   inputs: Apoptosis (activates)
- HSP27: level 1 if MK2; otherwise 0
   inputs: MK2 (activates)
- Wee1: level 1 if not CDK1 and not PLK1 and CDC25A; otherwise 0
   inputs: CDK1 (inhibits), PLK1 (inhibits), CDC25A (activates)
- PKMYT1: level 1 if JNK and not PLK1; otherwise 0
   inputs: PLK1 (inhibits), JNK (activates)
- NFkB: level 1 if (AKT or PLK1) and not CASP3 and not CHUK; otherwise 0
   inputs: PLK1 (activates), CHUK (inhibits), AKT (activates), CASP3 (inhibits)
- PLK1: level 1 if MK2; otherwise 0
   inputs: MK2 (activates)
- CLPSN: level 1 if not PLK1 and CHEK1; otherwise 0
   inputs: CHEK1 (activates), PLK1 (inhibits)
- CASP3: level 1 if not NFkB and not p38 and TP53; otherwise 0
   inputs: p38 (inhibits), NFkB (inhibits), TP53 (activates)
- CHUK: level 1 if AKT and not TAK1; otherwise 0
   inputs: TAK1 (inhibits), AKT (activates)
- TAK1: level 1 if TGFb; otherwise 0
   inputs: TGFb (activates)
- MYC: level 1 if ERK_1_2 or PLK1 or AKT; otherwise 0
   inputs: PLK1 (activates), ERK_1_2 (activates), AKT (activates)
- RS: level 1 if CDC6 and not CHEK1; otherwise 0
   inputs: CHEK1 (inhibits), CDC6 (activates)
- CDC6: level 1 if RAS:2 or MYC:2 or BRAF:2; otherwise 0
   inputs: MYC (activates), BRAF (activates), RAS (regulates)